Relations of Homo sapiens OR6C68 in Comparative Toxicogenomics Database, through Pathway Commons
This database curates links between chemicals and genes. Its gene-to-gene pairs are inferred by rule, often only because both genes are linked to the same chemical, so the cited papers may not show a direct effect.

OR6C68 is affected by CGP 52608 [PMID 28238834]; benzo[a]pyrene [PMID 27901495].
OR6C68 is in a complex with RORA.